Relations of Homo sapiens B3GAT2 in Recon X, through Pathway Commons
Pathway Commons derived these pairs by rule from the database's reactions. Any PMIDs belong to those reactions, and may not test the pair.

B3GAT2 catalyses a step that follows the step catalysed by B3GALT6 [PMID 9506957, 10783264, 11551958, 12512856, 12522689].
B3GAT2 catalyses a step that precedes the step catalysed by CSGALNACT1 [PMID 9506957, 10783264, 11788602, 12163485, 12446672, 12512856 and 1 more]; CSGALNACT2 [PMID 9506957, 10783264, 11788602, 12163485, 12446672, 12512856 and 1 more]; ENTPD4 [PMID 9506957, 9556635, 10393803, 10783264, 10858452, 12512856 and 1 more]; EXTL3 [PMID 9450183, 9473480, 9479495, 9506957, 10318803, 10783264 and 4 more].
B3GAT2 controls consumption of UDP-alpha-D-glucuronate(3-) [PMID 9506957, 10783264, 10842173, 12512856, 12522689, 14993226].
B3GAT2 controls production of UDP(3-) [PMID 9506957, 10783264, 10842173, 12512856, 12522689, 14993226].